L-valine biosynthesis

Organism: Arabidopsis thaliana
Source: AraCyc PMN 17

Reactions in order:
1. H+ + 2 pyruvate => (S)-2-acetolactate + CO2 (EC 2.2.1.6; ACETOLACTSYN-RXN)
   enzyme: acetolactate synthase, encoded by AT3G48560; inhibited by L-isoleucine, L-leucine, L-valine; evidence: PMID 7767237, 16594052. Note: Acetolactate synthase is the first common enzyme in the biosynthetic pathways of branched-chain amino acids leucine, isoleucine and valine. It is feedback inhibited by the end products leucine, isoleucine and valine. The enzyme is also the target of three classes of herbicides. Point mutations of the enzyme have been isolated and the plants were shown to be herbicide resistant. The sequence of the enzyme is highly conserved in bacteria, yeast and higher plants. The Arabidopsis protein sequence has a chloroplast transit peptide.
2. (S)-2-acetolactate + NADPH + H+ => (2R)-2,3-dihydroxy-3-methylbutanoate + NADP+ (EC 1.1.1.86; ACETOLACTREDUCTOISOM-RXN)
   enzyme: ketol-acid reductoisomerase (NADP(+)), encoded by AT3G58610
3. (2R)-2,3-dihydroxy-3-methylbutanoate => 3-methyl-2-oxobutanoate + H2O (EC 4.2.1.9; DIHYDROXYISOVALDEHYDRAT-RXN)
   enzyme: dihydroxyacid dehydrogenase, encoded by AT3G23940
4. L-glutamate + 3-methyl-2-oxobutanoate <=> L-valine + 2-oxoglutarate (EC 2.6.1.42; BRANCHED-CHAINAMINOTRANSFERVAL-RXN)
   enzyme: branched-chain amino acid aminotransferase, encoded by Atbcat-1 (AT1G10060); located in mitochondrion; evidence: PMID 15821880, 12068099. Note: Atbcat-1 (AT1G10060) encodes a mitochondrial branched-chain amino acid aminotransferase. It can complement the yeast leu/iso-leu/val auxotrophy mutant. The location of the enzyme in mitochondria suggested its role in branched-chain amino acid degradation[PMID 12068099]. In-vitro assay of purified recombinant Atbcat-1 indicated the enzyme is capable degrade all three branched-chain amino acids. It has highest substrate affinity towards isoleucine, followed by leucine then valine[PMID 15821880].
   enzyme: branched-chain-amino-acid transaminase, encoded by Atbact-5 (AT5G65780); located in chloroplast; evidence: PMID 12068099. Note: Atbcat-2 (AT1G10070), Atbcat-3 (AT3G49680) and Atbcat-5 (AT5G65780) each encodes a chloroplast branched-chain amino acid aminotransferase. They can complement the yeast leu/iso-leu/val auxotrophy mutant. The location of the enzymes in chloroplast suggested their roles in branched-chain amino acid biosynthesis.
   enzyme: branched-chain amino acid aminotransferase, encoded by Atbcat-2 (AT1G10070); located in chloroplast; evidence: PMID 12068099. Note: Atbcat-2 (AT1G10070), Atbcat-3 (AT3G49680) and Atbcat-5 (AT5G65780) each encodes a chloroplast branched-chain amino acid aminotransferase. They can complement the yeast leu/iso-leu/val auxotrophy mutant. The location of the enzymes in chloroplast suggested their roles in branched-chain amino acid biosynthesis.
   enzyme: branched-chain amino acid aminotransferase, encoded by Atbcat-3 (AT3G49680); located in chloroplast; evidence: PMID 18162591, 12068099. Note: Atbcat-2 (AT1G10070), Atbcat-3 (AT3G49680) and Atbcat-5 (AT5G65780) each encodes a chloroplast branched-chain amino acid aminotransferase. They can complement the yeast leu/iso-leu/val auxotrophy mutant. The location of the enzymes in chloroplast suggested their roles in branched-chain amino acid biosynthesis.

Genes (11): CSR1, AT3G58610, AT3G23940, BCAT-1, ATBCAT-5, BCAT-2, BCAT3, AT5G27410, AT3G05190, AT2G31810, VAT1

Identifier: VALSYN-PWY
Pathway class: L-valine Biosynthesis
Part of: superpathway of isoleucine and valine biosynthesis; superpathway of branched chain amino acid biosynthesis
Linked pathways: 3-methyl-2-oxobutanoate -> L-leucine biosynthesis
References: PMID 7767237, 16594052, 12068099

Summary:
Supporting evidence for this pathway in Arabidopsis thaliana col: This pathway is on the list of Common Viridiplantae Pathways (CVP) generated for the COMET project, which includes pathways that are thought to be present in all or most Viridiplantae species including algae. All UPP pathways are automatically imported into databases regardless of Pathologic predictions. Summary from MetaCyc: The pathway of valine biosynthesis is a four-step pathway that shares all of its steps with the parallel pathway of isoleucine biosynthesis. These entwined pathways are part of the superpathway of branched chain amino acid biosynthesis, that generates not only isoleucine and valine, but also leucine. As a consequence of having several of its component enzymes involved in the synthesis of three different amino acids, the pathway of isoleucine biosynthesis is subject to regulation by all three amino acids. The first step in the pathway is primarily inhibited by valine, along with inhibition by isoleucine and leucine. The potential disruption this might cause to the parallel isoleucine biosynthesis pathway step using the same enzymes is resolved by upregulation of an earlier step that is unique to isoleucine biosynthesis, as explained in the L-isoleucine biosynthesis I (from threonine) summary. In this way, valine biosynthesis can be regulated independently of isoleucine biosynthesis, despite all four valine biosynthesis enzymes also participating in isoleucine biosynthesis.
